EC 1.1.99.31: (S)-mandelate dehydrogenase (BRENDA) (part 1 of 2)
Synonyms: (S)-mandelate dehydrogenase, L-mandelate dehydrogenase, L-MDH, MDH, SManDH, SMDH
MetaCyc pathways: mandelate degradation I
KEGG pathways: Aminobenzoate degradation; Microbial metabolism in diverse environments

Smekal, O.; Yasin, M.; Fewson, C.A.; Reid, G.A.; Chapman, S.K.; Biochem. J. 290, 103-107 (1993) L-mandelate dehydrogenase from Rhodotorula graminis: comparisons with the L-lactate dehydrogenase (flavocytochrome b2) from Saccharomyces cerevisiae
Organisms: Rhodotorula graminis
Substrates and products: (S)-mandelate + 2 ferricyanide -> 2-oxo-2-phenylacetate + 2 ferrocyanide + 2 H+; (S)-mandelate + 2,6-dichloroindophenol -> 2-oxo-2-phenylacetate + ?; (S)-mandelate + cytochrome c -> 2-oxo-2-phenylacetate + ?
Cofactors: flavocytochrome b2 (the enzyme is a flavocytochrome b2)
Inhibitors (-): hexanoate; L-lactate; L-Phenyllactate; oxalate
Ki: 0.078 mM for oxalate (pH 7.5, 25°C); 0.37 mM for hexanoate (pH 7.5, 25°C); 0.4 mM for L-lactate (pH 7.5, 25°C); 1.9 mM for L-Phenyllactate (pH 7.5, 25°C)
KM: 0.18 mM for (S)-Mandelate (pH 7.5, 25°C, electron acceptor: 2,6-dichloroindophenol); 0.27 mM for (S)-Mandelate (pH 7.5, 25°C, electron acceptor: ferricyanide); 0.49 mM for (S)-Mandelate (pH 7.5, 25°C, electron acceptor: cytochrome c)
kcat: 3-6 s-1 for (S)-Mandelate (pH 7.5, 25°C, electron acceptor: 2,6-dichloroindophenol); 49 s-1 for (S)-Mandelate (pH 7.5, 25°C, electron acceptor: cytochrome c); 109 s-1 for (S)-Mandelate (pH 7.5, 25°C, electron acceptor: ferricyanide)
Names used: L-mandelate dehydrogenase; L-MDH

Smekal, O.; Reid, G.A.; Chapman, S.K. Substrate analogues as probes of the catalytic mechanism of L-mandelate dehydrogenase from Rhodotorula graminis (1994), Biochem. J., 297, 647-652.
Organisms: Rhodotorula graminis
Substrates and products: 3-hydroxy-DL-mandelate + ferricyanide -> 2-oxo-2-(3-hydroxyphenyl)acetate + ferrocyanide + H2O; 3-methoxy-DL-mandelate + ferricyanide -> 2-oxo-2-(3-methoxyphenyl)acetate + ferrocyanide + H2O; 4-bromo-DL-mandelate + ferricyanide -> 2-oxo-2-(4-bromophenyl)acetate + ferrocyanide + H2O; 4-chloro-DL-mandelate + ferricyanide -> 2-oxo-2-(4-chlorophenyl)acetate + ferrocyanide + H2O; 4-fluoro-D,L-mandelate + ferricyanide -> 2-oxo-2-(4-fluorophenyl)acetate + ferrocyanide + H2O; 4-hydroxy-DL-mandelate + ferricyanide -> 2-oxo-2-(4-hydroxyphenyl)acetate + ferrocyanide + H2O; 4-methoxy-DL-mandelate + ferricyanide -> 2-oxo-2-(4-methoxyphenyl)acetate + ferrocyanide + H2O; 4-methyl-DL-mandelate + ferricyanide -> 2-oxo-2-(4-methylphenyl)acetate + ferrocyanide + H2O; DL-mandelate + ferricyanide -> 2-oxo-2-phenylacetate + ferrocyanide + H2O; L-mandelate + ferricyanide -> 2-oxo-2-phenylacetate + ferrocyanide; enzyme-catalyzed reaction proceeds via the same transition state for each substrate and indicates that this transition state is relatively non-polar but has an electron-rich centre at the alpha-carbon position
KM: 0.08 mM for 3-hydroxy-D,L-mandelate (pH 7.5, 25°C, cosubstrate: ferricyanide); 0.12 mM for 3-methoxy-D,L-mandelate (pH 7.5, 25°C, cosubstrate: ferricyanide); 0.12 mM for 4-methoxy-D,L-mandelate (pH 7.5, 25°C, cosubstrate: ferricyanide); 0.15 mM for 4-chloro-D,L-mandelate (pH 7.5, 25°C, cosubstrate: ferricyanide); 0.16 mM for 4-fluoro-D,L-mandelate (pH 7.5, 25°C, cosubstrate: ferricyanide); 0.17 mM for 4-methyl-D,L-mandelate (pH 7.5, 25°C, cosubstrate: ferricyanide); 0.24 mM for L-Mandelate (pH 7.5, 25°C, cosubstrate: ferricyanide); 0.26 mM for 4-bromo-D,L-mandelate (pH 7.5, 25°C, cosubstrate: ferricyanide); 0.35 mM for D,L-Mandelate (pH 7.5, 25°C, cosubstrate: ferricyanide); 0.38 mM for 4-chloro-D,L-mandelate (pH 7.5, 25°C, cosubstrate: ferricyanide); 0.74 mM for DL-[2-2H]-mandelate (pH 7.5, 25°C, cosubstrate: ferricyanide)
kcat: 68 s-1 for 4-chloro-DL-mandelate (pH 7.5, 25°C, cosubstrate: ferricyanide); 68 s-1 for 3-methoxy-DL-mandelate (pH 7.5, 25°C, cosubstrate: ferricyanide); 80 s-1 for 4-methyl-DL-mandelate (pH 7.5, 25°C, cosubstrate: ferricyanide); 93 s-1 for DL-[2-2H]-mandelate (pH 7.5, 25°C, cosubstrate: ferricyanide); 94 s-1 for D,L-Mandelate (pH 7.5, 25°C, cosubstrate: ferricyanid); 98 s-1 for 4-fluoro-DL-mandelate (pH 7.5, 25°C, cosubstrate: ferricyanide); 106 s-1 for 4-methoxy-DL-mandelate (pH 7.5, 25°C, cosubstrate: ferricyanide); 108 s-1 for 4-bromo-DL-mandelate (pH 7.5, 25°C, cosubstrate: ferricyanide); 108 s-1 for 3-hydroxy-DL-mandelate (pH 7.5, 25°C, cosubstrate: ferricyanide); 114 s-1 for L-Mandelate (pH 7.5, 25°C, cosubstrate: ferricyanide); 116 s-1 for 4-chloro-DL-mandelate (pH 7.5, 25°C, cosubstrate: ferricyanide); 146 s-1 for 4-hydroxy-DL-mandelate (pH 7.5, 25°C, cosubstrate: ferricyanide)

Illias, R.M.; Sinclair, R.; Robertson, D.; Neu, A.; Chapman, S.K.; Reid, G.A. L-Mandelate dehydrogenase from Rhodotorula graminis: cloning, sequencing and kinetic characterization of the recombinant enzyme and its independently expressed flavin domain (1998), Biochem. J., 333, 107-115.
Organisms: Rhodotorula graminis
Substrates and products: (S)-mandelate + 2 ferricyanide -> 2-oxo-2-phenylacetate + 2 ferrocyanide + 2 H+; (S)-mandelate + cytochrome c -> 2-oxo-2-phenylacetate + ?; DL-mandelate + ferricyanide -> 2-oxo-2-phenylacetate + ferrocyanide + H2O
KM: 0.47 mM for DL-[2-1H]-mandelate (pH 7.5, 25°C, cosubstrate ferricyanide, LMDH holoenzyme); 0.53 mM for DL-[2-2H]-mandelate (pH 7.5, 25°C, cosubstrate ferricyanide, LMDH holoenzyme); 0.74 mM for DL-[2-1H]-mandelate (pH 7.5, 25°C, cosubstrate ferricyanide, L-MDH flavin domain); 0.78 mM for DL-[2-1H]-mandelate (pH 7.5, 25°C, cosubstrate cytochrome c, LMDH holoenzyme); 0.79 mM for DL-[2-2H]-mandelate (pH 7.5, 25°C, cosubstrate ferricyanide, L-MDH flavin domain); 1.33 mM for DL-[2-2H]-mandelate (pH 7.5, 25°C, cosubstrate cytochrome, LMDH holoenzyme)
kcat: 88 s-1 for DL-[2-2H]-mandelate (pH 7.5, 25°C, cosubstrate ferricyanide, LMDH holoenzyme); 92 s-1 for DL-[2-2H]-mandelate (pH 7.5, 25°C, cosubstrate cytochrome, LMDH holoenzyme); 99 s-1 for DL-[2-2H]-mandelate (pH 7.5, 25°C, cosubstrate ferricyanide, L-MDH flavin domain); 155 s-1 for DL-[2-1H]-mandelate (pH 7.5, 25°C, cosubstrate cytochrome c, LMDH holoenzyme); 225 s-1 for cytochrome c (pH 7.5, 25°C); 300 s-1 for DL-[2-1H]-mandelate (pH 7.5, 25°C, cosubstrate ferricyanide, LMDH holoenzyme); 316 s-1 for DL-[2-1H]-mandelate (pH 7.5, 25°C, cosubstrate ferricyanide, L-MDH flavin domain); 550 s-1 for ferricyanide (pH 7.5, 25°C)
Cloning: expression in Escherichia coli
Purification: recombinant enzyme
Names used: L-MDH

Mitra, B.; Gerlt, J.A.; Babbitt, P.C.; Koo, C.W.; Kenyon, G.L.; Joseph, D.; Petsko, G.A. A novel structural basis for membrane association of a protein: construction of a chimeric soluble mutant of (S)-mandelate dehydrogenase from Pseudomonas putida (1993), Biochemistry, 32, 12959-12967.
Organisms: Pseudomonas putida
Substrates and products: (S)-mandelate + 2,6-dichlorophenolindophenol -> 2-oxo-2-phenylacetate + reduced 2,6-dichlorophenolindophenol; (S)-phenyllactate + 2,6-dichlorophenolindophenol -> ?
Cofactors: FMN
KM: 0.158 mM for (S)-Mandelate (pH 7.5, (S)-mandelate dehydrogenase with 17 residues deleted at the carboxy terminus); 0.206 mM for (S)-Mandelate (pH 7.5, wild-type enzyme); 0.225 mM for (S)-Mandelate (pH 7.5, (S)-mandelate dehydrogenase with residues 2-4 deleted); 0.229 mM for (S)-Mandelate (pH 7.5, chimeric mutant of (S)-mandelate dehydrogenase with membrane anchoring loop replaced by a portion of glycolate oxidase from spinach); 0.78 mM for (S)-phenyllactate (pH 7.5, chimeric mutant of (S)-mandelate dehydrogenase with membrane anchoring loop replaced by a portion of glycolate oxidase from spinach); 2.6 mM for (S)-phenyllactate (pH 7.5, wild-type enzyme)
kcat: 1.6 s-1 for (S)-Mandelate (pH 7.5, chimeric mutant of (S)-mandelate dehydrogenase with membrane anchoring loop replaced by a portion of glycolate oxidase from spinach); 9 s-1 for (S)-Mandelate (pH 7.5, (S)-mandelate dehydrogenase with residues 2-4 deleted); 24 s-1 for (S)-Mandelate (pH 7.5, (S)-mandelate dehydrogenase with 17 residues deleted at the carboxy terminus); 174 s-1 for (S)-Mandelate (pH 7.5, wild-type enzyme)
Localisation: membrane (associated, wild-type enzyme)
Variants: chimeric mutant of (S)-mandelate dehydrogenase with membrane anchoring loop replaced by a portion of glycolate oxidase from spinach is soluble and retains partial catalytic activity (about 1%) using (S)-mandelate as substrate. The activities of the soluble mutant enzymes (S)-mandelate dehydrogenase with residues 2-4 deleted and (S)-mandelate dehydrogenase with 17 residues deleted at the carboxy terminus are nearly the same when (S)-phenyllactate is used as substrate
Stability: repeated freeze-thaw cycles cause significant loss of activity
Storage: -70°C, wild-type enzyme can be stored frozen in 20% ethanediol for weeks without loss of activity
Cloning: expression in Escherichia coli
Purification: wild-type and mutant enzymes
Names used: MDH

Xu, Y.; Mitra, B. A highly active, soluble mutant of the membrane-associated (S)-mandelate dehydrogenase from Pseudomonas putida (1999), Biochemistry, 38, 12367-12376.
Organisms: Pseudomonas putida
Substrates and products: (R,S)-2-hydroxy-3-butenoic acid + acceptor -> 2-oxo-3-butenoic acid + reduced acceptor; (R,S)-2-hydroxyisovalerate + acceptor -> 2-oxo-isovalerate + reduced acceptor; (S)-mandelate + acceptor -> 2-oxo-2-phenylacetate + reduced acceptor; 2-hydroxy-3-butynoate + acceptor -> 2-oxo-3-butynoate + reduced acceptor; 2-hydroxybutyrate + acceptor -> 2-oxobutyrate + reduced acceptor; 2-hydroxyhexanoate + acceptor -> 2-oxohexanoate + reduced acceptor; 2-hydroxyisocaproate + acceptor -> 2-oxoisocaproate + reduced acceptor; 2-hydroxyoctanoate + acceptor -> 2-oxooctanoate + reduced acceptor; 2-hydroxyvalerate + acceptor -> 2-oxovalerate + reduced acceptor; 3-indolelactate + acceptor -> 3-(1H-indol-2-yl)-2-oxopropanoate + reduced acceptor; 3-phenyllactate + acceptor -> 2-oxo-3-phenylpropanoate + reduced acceptor; 4-chloromandelate + acceptor -> 2-oxo-2-(4-chlorophenyl)acetate + reduced acceptor; indoleglycolate + acceptor -> indol-2-yl(oxo)acetate + reduced acceptor; mandelate + acceptor -> 2-oxo-2-phenylacetate + reduced acceptor
KM: 0.085 mM for (S)-Mandelate (pH 7.5, 20°C, cosubstrate: 2,6-dichloroindophenol, MDH-GOX2, a chimeric mutant of (S)-mandelate dehydrogenase with residues 177-215 replaced by residues 176-195 of glycolate oxidase from spinach); 0.14 mM for Mandelate (pH 7.5, 20°C, MDH-GOX2, a chimeric mutant of (S)-mandelate dehydrogenase with residues 177-215 replaced by residues 176-195 of glycolate oxidase from spinach); 0.18 mM for (S)-Mandelate (pH 7.5, 20°C, cosubstrate: 2,6-dichloroindophenol, wild-type enzyme); 0.24 mM for indoleglycolate (pH 7.5, 20°C, MDH-GOX2, a chimeric mutant of (S)-mandelate dehydrogenase with residues 177-215 replaced by residues 176-195 of glycolate oxidase from spinach); 0.29 mM for 2-Hydroxyoctanoate (pH 7.5, 20°C, MDH-GOX2, a chimeric mutant of (S)-mandelate dehydrogenase with residues 177-215 replaced by residues 176-195 of glycolate oxidase from spinach); 0.49 mM for 2-hydroxyisocaproate (pH 7.5, 20°C, MDH-GOX2, a chimeric mutant of (S)-mandelate dehydrogenase with residues 177-215 replaced by residues 176-195 of glycolate oxidase from spinach); 0.64 mM for 3-indolelactate (pH 7.5, 20°C, MDH-GOX2, a chimeric mutant of (S)-mandelate dehydrogenase with residues 177-215 replaced by residues 176-195 of glycolate oxidase from spinach); 0.89 mM for 2-hydroxyhexanoate (pH 7.5, 20°C, MDH-GOX2, a chimeric mutant of (S)-mandelate dehydrogenase with residues 177-215 replaced by residues 176-195 of glycolate oxidase from spinach); 1.3 mM for 3-Phenyllactate (pH 7.5, 20°C, MDH-GOX2, a chimeric mutant of (S)-mandelate dehydrogenase with residues 177-215 replaced by residues 176-195 of glycolate oxidase from spinach); 2.6 mM for 2-Hydroxyisovalerate (pH 7.5, 20°C, MDH-GOX2, a chimeric mutant of (S)-mandelate dehydrogenase with residues 177-215 replaced by residues 176-195 of glycolate oxidase from spinach); 3.2 mM for 2-hydroxyvalerate (pH 7.5, 20°C, MDH-GOX2, a chimeric mutant of (S)-mandelate dehydrogenase with residues 177-215 replaced by residues 176-195 of glycolate oxidase from spinach); 10.3 mM for 2-Hydroxy-3-butenoate (pH 7.5, 20°C, MDH-GOX2, a chimeric mutant of (S)-mandelate dehydrogenase with residues 177-215 replaced by residues 176-195 of glycolate oxidase from spinach); 13.2 mM for 2-Hydroxybutyrate (pH 7.5, 20°C, MDH-GOX2, a chimeric mutant of (S)-mandelate dehydrogenase with residues 177-215 replaced by residues 176-195 of glycolate oxidase from spinach); 17.2 mM for 2-Hydroxy-3-butynoate (pH 7.5, 20°C, MDH-GOX2, a chimeric mutant of (S)-mandelate dehydrogenase with residues 177-215 replaced by residues 176-195 of glycolate oxidase from spinach)
kcat: 0.03 s-1 for 2-Hydroxyisovalerate (pH 7.5, 20°C, MDH-GOX2, a chimeric mutant of (S)-mandelate dehydrogenase with residues 177-215 replaced by residues 176-195 of glycolate oxidase from spinach); 0.1 s-1 for 2-Hydroxybutyrate (pH 7.5, 20°C, MDH-GOX2, a chimeric mutant of (S)-mandelate dehydrogenase with residues 177-215 replaced by residues 176-195 of glycolate oxidase from spinach); 0.48 s-1 for 2-hydroxyhexanoate (pH 7.5, 20°C, MDH-GOX2, a chimeric mutant of (S)-mandelate dehydrogenase with residues 177-215 replaced by residues 176-195 of glycolate oxidase from spinach); 0.5 s-1 for 2-hydroxyvalerate (pH 7.5, 20°C, MDH-GOX2, a chimeric mutant of (S)-mandelate dehydrogenase with residues 177-215 replaced by residues 176-195 of glycolate oxidase from spinach); 0.5 s-1 for 2-Hydroxy-3-butenoate (pH 7.5, 20°C, MDH-GOX2, a chimeric mutant of (S)-mandelate dehydrogenase with residues 177-215 replaced by residues 176-195 of glycolate oxidase from spinach); 0.87 s-1 for 3-Phenyllactate (pH 7.5, 20°C, MDH-GOX2, a chimeric mutant of (S)-mandelate dehydrogenase with residues 177-215 replaced by residues 176-195 of glycolate oxidase from spinach); 0.96 s-1 for 2-Hydroxyoctanoate (pH 7.5, 20°C, MDH-GOX2, a chimeric mutant of (S)-mandelate dehydrogenase with residues 177-215 replaced by residues 176-195 of glycolate oxidase from spinach); 1.28 s-1 for 2-hydroxyisocaproate (pH 7.5, 20°C, MDH-GOX2, a chimeric mutant of (S)-mandelate dehydrogenase with residues 177-215 replaced by residues 176-195 of glycolate oxidase from spinach); 3.13 s-1 for 3-indolelactate (pH 7.5, 20°C, MDH-GOX2, a chimeric mutant of (S)-mandelate dehydrogenase with residues 177-215 replaced by residues 176-195 of glycolate oxidase from spinach); 3.85 s-1 for 3-indolelactate (pH 7.5, 20°C, MDH-GOX2, a chimeric mutant of (S)-mandelate dehydrogenase with residues 177-215 replaced by residues 176-195 of glycolate oxidase from spinach); 6.6 s-1 for 2-Hydroxy-3-butynoate (pH 7.5, 20°C, MDH-GOX2, a chimeric mutant of (S)-mandelate dehydrogenase with residues 177-215 replaced by residues 176-195 of glycolate oxidase from spinach); 38.5 s-1 for indoleglycolate (pH 7.5, 20°C, MDH-GOX2, a chimeric mutant of (S)-mandelate dehydrogenase with residues 177-215 replaced by residues 176-195 of glycolate oxidase from spinach); 195 s-1 for Mandelate (pH 7.5, 20°C, MDH-GOX2, a chimeric mutant of (S)-mandelate dehydrogenase with residues 177-215 replaced by residues 176-195 of glycolate oxidase from spinach); 205 s-1 for (S)-Mandelate (pH 7.5, 20°C, cosubstrate: 2,6-dichloroindophenol, MDH-GOX2, a chimeric mutant of (S)-mandelate dehydrogenase with residues 177-215 replaced by residues 176-195 of glycolate oxidase from spinach); 290 s-1 for (S)-Mandelate (pH 7.5, 20°C, cosubstrate: 2,6-dichloroindophenol, wild-type enzyme)
Localisation: membrane (associated)
Variants: MDH-GOX2, a chimeric mutant of (S)-mandelate dehydrogenase with residues 177-215 replaced by residues 176-195 of glycolate oxidase from spinach. This mutant is very similar to the wild-type membrane-bound enzyme in its spectroscopic properties, substrate specificity, catalytic activity, kinetic mechanism, and lack of reactivity toeards oxygen. It should prove to be a highly useful model for structural studies of MDH
Names used: MDH

Lehoux, I.E.; Mitra, B. (S)-Mandelate dehydrogenase from Pseudomonas putida: mutations of the catalytic base histidine-274 and chemical rescue of activity (1999), Biochemistry, 38, 9948-9955.
Organisms: Pseudomonas putida
Substrates and products: (R,S)-p-chloromandelate + acceptor -> ?; (S)-mandelate + acceptor -> 2-oxo-2-phenylacetate + reduced acceptor
KM: 13 mM for (S)-Mandelate (mutant enzyme H274G, in presence of 20 mM imidazole)
kcat: 0.03 s-1 for (R,S)-p-chloromandelate (mutant enzyme H274G, in presence of 20 mM imidazole); 0.09 s-1 for (S)-Mandelate (mutant enzyme H274G, in presence of 20 mM imidazole)
Variants: H274A (inactive mutant, activity can partially be restored by the addition of exogenous imidazole); H274D (inactive mutant); H274G (inactive mutant, activity can be restored by the addition of exogenous imidazole)
Purification: mutant enzymes H274G, H274A and H274N

Lehoux, I.E.; Mitra, B. Role of arginine 277 in (S)-mandelate dehydrogenase from Pseudomonas putida in substrate binding and transition state stabilization (2000), Biochemistry, 39, 10055-10065.
Organisms: Pseudomonas putida
Substrates and products: (S)-3-phenyllactate + acceptor -> ?; (S)-mandelate + acceptor -> 2-oxo-2-phenylacetate + reduced acceptor
KM: 0.074 mM for (S)-3-phenyllactate (pH 7.5, 20°C, mutant enzyme R277G); 0.12 mM for (S)-Mandelate (pH 7.5, 20°C, wild-type enzyme); 4.3 mM for (S)-3-phenyllactate (pH 7.5, 20°C, wild-type enzyme); 4.4 mM for (S)-Mandelate (pH 7.5, 20°C, mutant enzyme R277K); 19.2 mM for (S)-Mandelate (pH 7.5, 20°C, mutant enzyme R277H); 47 mM for (S)-Mandelate (pH 7.5, 20°C, mutant enzyme R277G); 73 mM for (S)-Mandelate (pH 7.5, 20°C, mutant enzyme R277L)
kcat: 0.27 s-1 for (S)-Mandelate (pH 7.5, 20°C, mutant enzyme R277L); 0.64 s-1 for (S)-Mandelate (pH 7.5, 20°C, mutant enzyme R277G); 1.52 s-1 for (S)-Mandelate (pH 7.5, 20°C, mutant enzyme R277H); 73 s-1 for (S)-Mandelate (pH 7.5, 20°C, mutant enzyme R277K); 201 s-1 for (S)-3-phenyllactate (pH 7.5, 20°C, mutant enzyme R277G); 270 s-1 for (S)-Mandelate (pH 7.5, 20°C, wild-type enzyme); 270 s-1 for (S)-3-phenyllactate (pH 7.5, 20°C, wild-type enzyme)
Variants: R277G (kcat for (S)-mandelate is 178fold lower than wild-type value, KM-value for (S)-mandelate is 160fold higher than wild-type value, KM-value for {(S)-3-phenyllactate is 1.6fold lower than wild-type value); R277H (kcat for (S)-mandelate is 1000fold lower than wild-type value, KM-value for (S)-mandelate is 608fold higher than wild-type value); R277K (kcat for (S)-mandelate is 3.7fold lower than wild-type value, KM-value for (S)-mandelate is 36.7fold higher than wild-type value); R277L (kcat for (S)-mandelate is 421fold lower fold than wild-type value, KM-value for (S)-mandelate is 392fold higher than wild-type value)
Purification: mutant enzymes R277K, R277G, R277H and R277L

Sukumar, N.; Xu, Y.; Gatti, D.L.; Mitra, B.; Mathews, F.S. Structure of an active soluble mutant of the membrane-associated (S)-mandelate dehydrogenase (2001), Biochemistry, 40, 9870-9878.
Organisms: Pseudomonas putida
Protein: mdlB (P20932)
Crystal structure: hanging-drop vapor-diffusion method. Crystal structure of MDH-GOX2, a chimeric mutant of MDH with residues 177-215 replaced by residues 176-195 of glycolate oxidase from spinach

Xu, Y.; Dewanti, A.R.; Mitra, B. Arginine 165/arginine 277 pair in (S)-mandelate dehydrogenase from Pseudomonas putida: role in catalysis and substrate binding (2002), Biochemistry, 41, 12313-12319.
Organisms: Pseudomonas putida
Substrates and products: (S)-mandelate + acceptor -> 2-oxo-2-phenylacetate + reduced acceptor (reduction of 2,6-dichloroindophenol in presence of N-methylphenazonium methosulfate)
Cofactors: FMN
Inhibitors (-): (R)-mandelate; 2-phenylethanoate; phenylethanediol (poor competitive inhibitor of wild-type enzyme)
Ki: 2.9 mM for (R)-mandelate (pH 7.5, 20°C, wild-type enzyme); 3.1 mM for (R)-mandelate (pH 7.5, 20°C, mutant enzyme R165K); 7.2 mM for (R)-mandelate (pH 7.5, 20°C, mutant enzyme R277K); 11 mM for 2-phenylethanoate (pH 7.5, 20°C, mutant enzyme R165K); 11 mM for 2-phenylethanoate (pH 7.5, 20°C, mutant enzyme R165K/R277K); 12 mM for 2-phenylethanoate (pH 7.5, 20°C, mutant enzyme R277K); 12 mM for 2-phenylethanoate (pH 7.5, 20°C, wild-type enzyme); 19.5 mM for (R)-mandelate (pH 7.5, 20°C, mutant enzyme R277G); 20.3 mM for 2-phenylethanoate (pH 7.5, 20°C, mutant enzyme R165G/R277K); 22.5 mM for 2-phenylethanoate (pH 7.5, 20°C, mutant enzyme R277G); 67 mM for 2-phenylethanoate (pH 7.5, 20°C, mutant enzyme R165G); 73 mM for (R)-mandelate (pH 7.5, 20°C, mutant enzyme R165G); 700 mM for (R)-mandelate (pH 7.5, 20°C, mutant enzyme R165G/R277K)
KM: 0.12 mM for (S)-Mandelate (pH 7.5, 20°C, wild-type enzyme); 1.5 mM for (S)-Mandelate (pH 7.5, 20°C, mutant enzyme R165K); 4.4 mM for (S)-Mandelate (pH 7.5, 20°C, mutant enzyme R165M); 5.6 mM for (S)-Mandelate (pH 7.5, 20°C, mutant enzyme R277K); 5.8 mM for (S)-Mandelate (pH 7.5, 20°C, mutant enzyme R165G); 12 mM for (S)-Mandelate (pH 7.5, 20°C, mutant enzyme R165E); 15.2 mM for (S)-Mandelate (pH 7.5, 20°C, mutant enzyme R165K/R277K); 17 mM for (S)-Mandelate (pH 7.5, 20°C, mutant enzyme R277G); 31.4 mM for (S)-Mandelate (pH 7.5, 20°C, mutant enzyme R165G/R277K)
kcat: 0.04 s-1 for (S)-Mandelate (pH 7.5, 20°C, mutant enzyme R165G/R277K); 0.23 s-1 for (S)-Mandelate (pH 7.5, 20°C, mutant enzyme R277G); 1.1 s-1 for (S)-Mandelate (pH 7.5, 20°C, mutant enzyme R165K/R277K); 4.4 s-1 for (S)-Mandelate (pH 7.5, 20°C, mutant enzyme R165E); 13.2 s-1 for (S)-Mandelate (pH 7.5, 20°C, mutant enzyme R165G); 18.4 s-1 for (S)-Mandelate (pH 7.5, 20°C, mutant enzyme R165M); 66 s-1 for (S)-Mandelate (pH 7.5, 20°C, mutant enzyme R277K); 120 s-1 for (S)-Mandelate (pH 7.5, 20°C, mutant enzyme R165K); 360 s-1 for (S)-Mandelate (pH 7.5, 20°C, wild-type enzyme)
Variants: R165E (mutant is less stable than wild-type enzyme, mutant enzyme is only partially reduced by (S)-mandelate. 81.8fold decrease in kcat for (S)-mandelate, 199fold increase in KM-value for (S)-mandelate compared to wild-type enzyme); R165G (mutant is less stable than wild-type enzyme, mutant enzyme is only partially reduced by (S)-mandelate. 27.3fold decrease in kcat for (S)-mandelate, 48.3fold increase in KM-value for (S)-mandelate compared to wild-type enzyme); R165G/R277G (no activity. Double mutant is less stable than single Arg165 mutant in term of long-term storage); R165G/R277K (double mutant is less stable than single Arg165 mutant in term of long-term storage. 9000fold decrease in kcat for (S)-mandelate, 261.7fold increase in KM-value for (S)-mandelate compared to wild-type enzyme); R165K (mutant is less stable than wild-type enzyme, mutant enzyme is fully reduced on addition of (S)-mandelate. 3fold decrease in kcat for (S)-mandelate, 12.5fold increase in KM-value for (S)-mandelate compared to wild-type enzyme); R165K/R277G (no activity. Double mutant is less stable than single Arg165 mutant in term of long-term storage); R165K/R277K (double mutant is less stable than single Arg165 mutant in term of long-term storage. 327fold decrease in kcat for (S)-mandelate, 126.7fold increase in KM-value for (S)-mandelate compared to wild-type enzyme); R165M (mutant is less stable than wild-type enzyme, mutant enzyme is fully reduced on addition of (S)-mandelate. 19.6fold decrease in kcat for (S)-mandelate, 36.7fold increase in KM-value for (S)-mandelate compared to wild-type enzyme); R277G (1565fold decrease in kcat for (S)-mandelate, 141fold increase in KM-value for (S)-mandelate compared to wild-type enzyme); R277K (5.5 fold decrease in kcat for (S)-mandelate, 46.7fold increase in KM-value for (S)-mandelate compared to wild-type enzyme)
Storage: -70°C, wild-type enzyme retains activity for more than 1 year. The single Arg165 mutant lose activity after 2-3 months, double mutants R165K/R277K and R165G/R277K are inactivated after 2-3 weeks in storage

Dewanti, A.R.; Mitra, B. A transient intermediate in the reaction catalyzed by (S)-mandelate dehydrogenase from Pseudomonas putida (2003), Biochemistry, 42, 12893-12901.
Organisms: Pseudomonas putida
Substrates and products: (S)-mandelate + acceptor <=> 2-oxo-2-phenylacetate + reduced acceptor (acceptor: 2,6-dichloroindophenol plus phenazine methosulfate. The MDH reaction has two rate-limiting step of similar activation energies: the formation and breakdown of a distinct intermediate, with the latter step being slightly more rate limiting. MDH is capable of catalyzing the reverse reaction, the reoxidation of reduced MDH by the product ketoacid, benzoylformate. The transient intermediate is observed during the reverse reaction as well)
Cofactors: FMN
KM: 0.11 mM for (S)-Mandelate (pH 7.5, 4°C); 0.12 mM for (S)-Mandelate (pH 7.5, 20°C)
kcat: 134 s-1 for (S)-Mandelate (pH 7.5, 4°C); 360 s-1 for (S)-Mandelate (pH 7.5, 20°C)

Dewanti, A.R.; Xu, Y.; Mitra, B. Role of glycine 81 in (S)-mandelate dehydrogenase from Pseudomonas putida in substrate specificity and oxidase activity (2004), Biochemistry, 43, 10692-10700.
Organisms: Pseudomonas putida
Substrates and products: (S)-2-hydroxy-2-phenylacetate + O2 -> 2-oxo-2-phenylacetate + H2O2 (in absence of any other electron acceptor, oxygen is used by the wild-type enzyme for reoxidation of the reduced flavin, at a rather slow rate. Ping-pong kinetics); (S)-mandelate + acceptor -> 2-oxo-2-phenylacetate + reduced acceptor (phenazine methosulfate and 2,6-dichloroindophenol as acceptor. In absence of any other electron acceptor, oxygen is used by the wild-type enzyme for reoxidation of the reduced flavin, at a rather slow rate); 2-hydroxy-3-butynoate + acceptor -> 2-oxo-3-butynoate + reduced acceptor; 2-hydroxybutyrate + acceptor -> 2-oxobutyrate + reduced acceptor; 2-hydroxyhexanoate + acceptor -> 2-oxohexanoate + reduced acceptor; 2-hydroxyisocaproate + acceptor -> 2-oxoisocaproate + reduced acceptor; 2-hydroxyoctanoate + acceptor -> 2-oxooctanoate + reduced acceptor; 2-hydroxyvalerate + acceptor -> 2-oxovalerate + reduced acceptor; 3-indolelactate + acceptor -> 3-(1H-indol-2-yl)-2-oxopropanoate + reduced acceptor; 3-phenyllactate + acceptor -> 2-oxo-3-phenylpropanoate + reduced acceptor; 4-chloromandelate + acceptor -> 2-oxo-2-(4-chlorophenyl)acetate + reduced acceptor; indoleglycolate + acceptor -> indol-2-yl(oxo)acetate + reduced acceptor; mandelate + acceptor -> 2-oxo-2-phenylacetate + reduced acceptor
Cofactors: FMN (dependent on. In the reductive half-reaction (S)-mandelate is oxidized to 2-oxo-2-phenylacetate, resulting in the reduction of FMN)
Inhibitors (-): sulfite
KM: 0.04 mM for O2 (pH 7.5, 20°C, mutant enzyme G81V); 0.04 mM for (S)-Mandelate (pH 7.5, 20°C, mutant enzyme, G81A/MDH-GOX2, a chimeric mutant of (S)-mandelate dehydrogenase with residues 177-215 replaced by residues 176-195 of glycolate oxidase from spinach and a G81A mutation in MDH); 0.09 mM for (S)-Mandelate (pH 7.5, 20°C, mutant enzyme MDH-GOX2, a chimeric mutant of (S)-mandelate dehydrogenase with residues 177-215 replaced by residues 176-195 of glycolate oxidase from spinach); 0.13 mM for (S)-Mandelate (pH 7.5, 20°C, wild-type enzyme); 0.14 mM for 2-Hydroxyoctanoate (pH 7.5, 20°C, mutant enzyme G81A); 0.15 mM for (S)-Mandelate (pH 7.5, 20°C, mutant enzyme G81A); 0.17 mM for 3-indolelactate (pH 7.5, 20°C, mutant enzyme G81A); 0.17 mM for (S)-Mandelate (pH 7.5, 20°C, mutant enzyme G81V); 0.22 mM for O2 (pH 7.5, 20°C, mutant enzyme G81D); 0.24 mM for Mandelate (pH 7.5, 20°C, mutant enzyme G81A); 0.24 mM for Mandelate (pH 7.5, 20°C, wild-type enzyme); 0.27 mM for 4-chloromandelate (pH 7.5, 20°C, wild-type enzyme); 0.37 mM for 3-Phenyllactate (pH 7.5, 20°C, mutant enzyme G81A); 0.4 mM for indoleglycolate (pH 7.5, 20°C, wild-type enzyme); 0.43 mM for 4-chloromandelate (pH 7.5, 20°C, mutant enzyme G81A); 0.49 mM for O2 (pH 7.5, 20°C, mutant enzyme, G81A/MDH-GOX2, a chimeric mutant of (S)-mandelate dehydrogenase with residues 177-215 replaced by residues 176-195 of glycolate oxidase from spinach and a G81A mutation in MDH); 0.63 mM for indoleglycolate (pH 7.5, 20°C, mutant enzyme G81A); 0.68 mM for O2 (pH 7.5, 20°C, mutant enzyme MDH-GOX2, a chimeric mutant of (S)-mandelate dehydrogenase with 205 residues 177-215 replaced by residues 176-195 of glycolate oxidase from spinach); 0.8 mM for 2-Hydroxyoctanoate (pH 7.5, 20°C, wild-type enzyme); 0.9 mM for 3-indolelactate (pH 7.5, 20°C, wild-type enzyme); 1.1 mM for O2 (pH 7.5, 20°C, mutant enzyme G81A); 1.4 mM for 2-hydroxyhexanoate (pH 7.5, 20°C, mutant enzyme G81A); 1.4 mM for O2 (pH 7.5, 20°C, mutant enzyme G81S); 1.6 mM for 2-hydroxyisocaproate (pH 7.5, 20°C, mutant enzyme G81A); 2 mM for (S)-Mandelate (pH 7.5, 20°C, mutant enzyme G81D); 2 mM for 3-Phenyllactate (pH 7.5, 20°C, wild-type enzyme); 2.3 mM for (S)-Mandelate (pH 7.5, 20°C, mutant enzyme G81S); 3.2 mM for O2 (pH 7.5, 20°C, wild-type enzyme); 4.3 mM for 2-Hydroxy-3-butynoate (pH 7.5, 20°C, mutant enzyme G81A); 4.3 mM for 2-hydroxyisocaproate (pH 7.5, 20°C, wild-type enzyme); 4.4 mM for 2-Hydroxybutyrate (pH 7.5, 20°C, mutant enzyme G81A); 4.9 mM for 2-hydroxyhexanoate (pH 7.5, 20°C, wild-type enzyme); 6.4 mM for 2-hydroxyvalerate (pH 7.5, 20°C, mutant enzyme G81A); 15.3 mM for 2-hydroxyvalerate (pH 7.5, 20°C, wild-type enzyme); 22 mM for 2-Hydroxy-3-butynoate (pH 7.5, 20°C, wild-type enzyme); 32 mM for 2-Hydroxybutyrate (pH 7.5, 20°C, wild-type enzyme)
kcat: 0.03 s-1 for O2 (pH 7.5, 20°C, mutant enzyme MDH-GOX2, a chimeric mutant of (S)-mandelate dehydrogenase with 205 residues 177-215 replaced by residues 176-195 of glycolate oxidase from spinach); 0.05 s-1 for O2 (pH 7.5, 20°C, mutant enzyme G81D); 0.05 s-1 for (S)-Mandelate (pH 7.5, 20°C, mutant enzyme G81V); 0.07 s-1 for O2 (pH 7.5, 20°C, mutant enzyme G81V); 0.1 s-1 for 2-Hydroxybutyrate (pH 7.5, 20°C, wild-type enzyme); 0.11 s-1 for (S)-Mandelate (pH 7.5, 20°C, mutant enzyme G81D); 0.15 s-1 for 3-Phenyllactate (pH 7.5, 20°C, mutant enzyme G81A); 0.19 s-1 for 2-hydroxyhexanoate (pH 7.5, 20°C, mutant enzyme G81A); 0.22 s-1 for O2 (pH 7.5, 20°C, mutant enzyme, G81A/MDH-GOX2, a chimeric mutant of (S)-mandelate dehydrogenase with residues 177-215 replaced by residues 176-195 of glycolate oxidase from spinach and a G81A mutation in MDH); 0.26 s-1 for 2-Hydroxyoctanoate (pH 7.5, 20°C, mutant enzyme G81A); 0.27 s-1 for 3-indolelactate (pH 7.5, 20°C, mutant enzyme G81A); 0.27 s-1 for 2-hydroxyvalerate (pH 7.5, 20°C, mutant enzyme G81A); 0.34 s-1 for 2-hydroxyhexanoate (pH 7.5, 20°C, wild-type enzyme); 0.36 s-1 for 2-hydroxyvalerate (pH 7.5, 20°C, wild-type enzyme); 0.37 s-1 for 2-Hydroxybutyrate (pH 7.5, 20°C, mutant enzyme G81A); 0.48 s-1 for 2-hydroxyisocaproate (pH 7.5, 20°C, mutant enzyme G81A); 0.5 s-1 for 2-Hydroxyoctanoate (pH 7.5, 20°C, wild-type enzyme); 0.52 s-1 for 3-Phenyllactate (pH 7.5, 20°C, wild-type enzyme); 0.61 s-1 for O2 (pH 7.5, 20°C, mutant enzyme G81S); 0.8 s-1 for 2-hydroxyisocaproate (pH 7.5, 20°C, wild-type enzyme); 1 s-1 for 3-indolelactate (pH 7.5, 20°C, wild-type enzyme); 1.2 s-1 for indoleglycolate (pH 7.5, 20°C, mutant enzyme G81A); 1.2 s-1 for O2 (pH 7.5, 20°C, wild-type enzyme); 2.3 s-1 for (S)-Mandelate (pH 7.5, 20°C, mutant enzyme, G81A/MDH-GOX2, a chimeric mutant of (S)-mandelate dehydrogenase with residues 177-215 replaced by residues 176-195 of glycolate oxidase from spinach and a G81A mutation in MDH); 2.8 s-1 for (S)-Mandelate (pH 7.5, 20°C, mutant enzyme G81S); 3.4 s-1 for O2 (pH 7.5, 20°C, mutant enzyme G81A); 3.9 s-1 for 2-Hydroxy-3-butynoate (pH 7.5, 20°C, wild-type enzyme); 9.3 s-1 for 4-chloromandelate (pH 7.5, 20°C, mutant enzyme G81A); 14.8 s-1 for 2-Hydroxy-3-butynoate (pH 7.5, 20°C, mutant enzyme G81A); 15.2 s-1 for Mandelate (pH 7.5, 20°C, mutant enzyme G81A); 19.2 s-1 for (S)-Mandelate (pH 7.5, 20°C, mutant enzyme G81A); 122 s-1 for indoleglycolate (pH 7.5, 20°C, wild-type enzyme); 205 s-1 for (S)-Mandelate (pH 7.5, 20°C, mutant enzyme MDH-GOX2, a chimeric mutant of (S)-mandelate dehydrogenase with 205 residues 177-215 replaced by residues 176-195 of glycolate oxidase from spinach); 334 s-1 for 4-chloromandelate (pH 7.5, 20°C, wild-type enzyme); 350 s-1 for Mandelate (pH 7.5, 20°C, wild-type enzyme); 360 s-1 for (S)-Mandelate (pH 7.5, 20°C, wild-type enzyme)
Variants: G81A (higher specificity for small substrates, compared to that of wild-type enzyme, the affinity for (S)-mandelate is relatively unchanged. The rate of the first half-reaction is slower than the wild-type rate. 2fold increase in oxidative half-reaction. Affinity for oxygen increases 10-15fold); G81D (extreme low activity, reduction in activity is due to the decrease in electrophilicity of the FMN); G81S (the rate of the first half-reaction is slower than the wild-type rate. The rate of the first half-reaction is slower than the wild-type rate. Affinity for O2 increases 10-15fold); G81V (extreme low activity, reduction in activity is due to the decrease in electrophilicity of the FMN); MDH-GOX2, a chimeric mutant of (S)-mandelate dehydrogenase with residues 177-215 replaced by residues 176-195 of glycolate oxidase from spinach. G81A/MDH-GOX2, a chimeric mutant of (S)-mandelate dehydrogenase with residues 177-215 replaced by residues 176-195 of glycolate oxidase from spinach and a G81A mutation in MDH
Purification: wild-type and mutant enzymes